Organism: Homo sapiens
Category: Metabolite Pathway / Drug Action

Summary
Gentamicin is an aminoglycoside derived from Micromonospora purpurea. This antibiotic is mainly used to treat severe gram-negative infections caused by Pseudomonas aeruginosa. It has some severe adverse effects like nephrotoxicity and ototoxicity which can limit its use. Gentamicin goes through 3 phases to infiltrate the bacterial cell: the first phase is the binding of polycationic antibiotics to the negatively charged bacterial cell membrane, which increases the membrane permeability. The second phase is the entry of the drug through oxygen-dependent active transport into the bacteria where it binds the 30S ribosomal subunit. The final phase is the inhibition of protein synthesis and the accumulation of Gentamicin in the cell which further exacerbates its inhibition of protein synthesis and mistranslation. Much like other aminoglycosides, gentamicin is linked with nephrotoxicity and ototoxicity. While nephrotoxicity is reversible by stopping the usage of gentamicin, ototoxicity can have permanent effects. Gentamicin is administered by intravenous or intramuscular injection. It is also possible to use it as an ophthalmic drop or topical cream.

Genes in the diagram
rpsL, SLC22A2

Compounds and other labels in the diagram
Acceptor; Bacterial Ribosome; Gentamicin; Peptide; Protein; Ribosome

References
PMID 25239090, PMID 15332709, PMID 14602594, PMID 10619838, PMID 17158944, PMID 17224412, PMID 30413565, PMID 29126136

Pathway: Gentamicin Action Pathway (New) (SMP0126291)